*Glutathione Metabolism in Trypanosoma cruzi Dm28c
Subsystem of iIS312_Trypomastigote, a genome-scale metabolic model of Trypanosoma cruzi Dm28c. It holds 4 reactions and 3 genes.

1. Glutathione peridoxase, EC 1.11.1.9
   2 Reduced glutathione + Hydrogen peroxide <-> Oxidized glutathione + 2 H2O  (cytosol)
   Genes: TCDM_13950 or TCDM_14122

2. Glutathione peroxidase  mitochondria, EC 1.11.1.9
   2 Reduced glutathione + Hydrogen peroxide <-> Oxidized glutathione + 2 H2O  (mitochondria)
   Genes: TCDM_13950 or TCDM_14122

3. Glutathione peridoxase
   2 Reduced glutathione + Hydrogen peroxide <-> Oxidized glutathione + 2 H2O  (peroxisome/glyoxysome)
   Genes: TCDM_13950 or TCDM_14122

4. 5-Oxoproline amidohydrolase (ATP-hydrolysing) (ir), EC 3.5.2.9
   5-Oxoproline + ATP C10H12N5O13P3 + 2 H2O -> ADP C10H12N5O10P2 + L-Glutamate + H+ + Phosphate  (cytosol)
   Genes: TCDM_02419